4 reactions in ModelSEED biochemistry, ordered through shared intermediates.

1. H2O + L-Ala-gamma-D-Glu-DAP-D-Ala <=> D-Alanine + L-Ala-gamma-D-Glu-Dap
  muramoyltetrapeptide carboxypeptidase, rxn26150; EC 3.4.17.13; dG'0 -2.1 +/- 0.7 kcal/mol (eQuilibrator)
2. H2O + L-Ala-gamma-D-Glu-Dap <=> meso-2,6-Diaminopimelate + L-alanine-D-glutamate
  RXN0-961.c, rxn26484; dG'0 -1.4 +/- 0.6 kcal/mol (eQuilibrator)
3. L-alanine-D-glutamate <=> L-alanine-L-glutamate
  RXN0-5228.c, rxn08100; EC 5.1.1.-, 5.1.1.20; dG'0 0.0 +/- 0.0 kcal/mol (eQuilibrator)
4. H2O + L-alanine-L-glutamate <=> L-Glutamate + L-Alanine
  RXN0-6981.c, rxn08775; EC 3.4.13.18

These steps belong to the MetaCyc pathway muropeptide degradation.
Classes: Polymeric Compound Degradation; Degradation/Utilization/Assimilation